Receptor: AT3G02880
Organism: Arabidopsis thaliana

Ligands in cell-cell communication lists:
1. AT1G24140: listed by PlantPhoneDB; from orthologs
2. AT1G59970: listed by PlantPhoneDB; from orthologs
3. GASA5 (Gibberellin-regulated protein 5): listed by PlantPhoneDB; from STRING
4. MMP: listed by PlantPhoneDB; from orthologs
5. PAP3 (Purple acid phosphatase 3): listed by PlantPhoneDB; from IntAct